OLR1 (Homo sapiens): relations recorded in Comparative Toxicogenomics Database
Gene-to-gene relations here were derived automatically, often by joining two papers through a shared chemical. They need not mean that one gene acts on the other.

OLR1 controls expression of CXCL8 [PMID 34653535]; IL1A [PMID 34653535]; IL1B [PMID 34653535]; IL6 [PMID 34653535].
OLR1 has its expression controlled by AGT; TGFB1 [PMID 30165855].
OLR1 is affected by (-)-epigallocatechin 3-gallate [PMID 22079256]; 1-O-palmitoyl-2-O-(5-oxovaleryl)-sn-glycero-3-phosphocholine [PMID 16386258]; 17beta-estradiol [PMID 22574217, 30165855]; 2-palmitoylglycerol [PMID 37199045]; 2-tert-butylhydroquinone [PMID 35724838]; 4,4'-sulfonyldiphenol [PMID 25912373]; 4-\{[(5,5,8,8-tetramethyl-5,6,7,8-tetrahydronaphthalen-2-yl)carbonyl]amino\}benzoic acid [PMID 16982809]; 5-aza-2'-deoxycytidine [PMID 21095227]; 8'-apo-beta,psi-caroten-8'-al [PMID 17034753]; 9-cis-retinoic acid [PMID 17034753]; Arsenic Trioxide [PMID 19128835]; Bardoxolone methyl [PMID 35724838]; Glucose [PMID 19878672]; L-ascorbic acid [PMID 17639512]; N(alpha)-methyl-L-tryptophan [PMID 31054353]; Platelet Activating Factor [PMID 16386258]; Resveratrol [PMID 20940732, 24170104]; Rosiglitazone [PMID 16982809]; S-(1,2-dichlorovinyl)-L-cysteine [PMID 35811015]; Silver [PMID 28959546]; aldehyde [PMID 25014914]; aldosterone [PMID 20508287]; all-trans-4-oxoretinoic acid [PMID 17034753]; all-trans-4-oxoretinol [PMID 17034753]; all-trans-retinoic acid [PMID 17034753, 23830798, 33167477].
OLR1 is affected by all-trans-retinol [PMID 17034753]; amlodipine [PMID 21376258]; andrographolide [PMID 35724838]; apocynin [PMID 19878672]; benzo[a]pyrene [PMID 27901495]; beta-carotene [PMID 17034753]; bisphenol A [PMID 25181051, 25912373, 34585602]; boron molecular entity [PMID 30684454]; butanal [PMID 26079696]; cadmium atom [PMID 35301059]; calcitriol [PMID 16002434]; chromium atom [PMID 21437242]; chromium(6+) [PMID 30690063]; cobalt dichloride [PMID 19376846]; crocidolite asbestos [PMID 25757056]; curcumin [PMID 23386263]; cytarabine [PMID 21198554]; demethoxycurcumin [PMID 23386263]; desferrioxamine B [PMID 24170104]; donepezil hydrochloride [PMID 32174113]; doxorubicin [PMID 29803840]; isorhamnetin [PMID 16891912]; lipid; lipopolysaccharide [PMID 22124178, 35811015]; mono(2-ethylhexyl) phthalate [PMID 36695872].
OLR1 is affected by nifedipine [PMID 12072588]; pentanal [PMID 26079696]; phorbol 13-acetate 12-myristate [PMID 23386263]; potassium chromate [PMID 22079256, 22714537]; propanal [PMID 26079696]; quercetin [PMID 16891912, 17639512]; sarin [PMID 19522546]; sirolimus [PMID 17016853]; sodium arsenite [PMID 34032870]; spironolactone [PMID 20508287]; sulforaphane [PMID 35724838]; telmisartan [PMID 22124178]; titanium dioxide [PMID 22352400]; triclosan [PMID 30510588]; zoledronic acid [PMID 28871336].